A KEGG ortholog group

Pathways
Staphylococcus aureus infection (map05150)

Functional classification
KEGG Orthology (KO) > Brite Hierarchies > Protein families: signaling and cellular processes > Bacterial toxins
Bacterial toxins > Not specified > Superantigen-like protein

Name of this ortholog: superantigen-like protein 7
KEGG ortholog K23586
Symbol: ssl7, set1

References
Williams RJ et al. Identification of a novel gene cluster encoding staphylococcal exotoxin-like proteins: characterization of the prototypic gene and its protein product, SET1. Infect Immun 68:4407-15 (2000) doi:10.1128/iai.68.8.4407-4415.2000
Langley R et al. The staphylococcal superantigen-like protein 7 binds IgA and complement C5 and inhibits IgA-Fc alpha RI binding and serum killing of bacteria. J Immunol 174:2926-33 (2005) doi:10.4049/jimmunol.174.5.2926
